An enzyme

Reaction:
2 O2 + ubiquinol = 2 superoxide + ubiquinone + 2 H+

Reactions in KEGG:
2 Oxygen + Ubiquinol <=> 2 Superoxide + Ubiquinone + 2 H+ (R12508)

Substrates:
O2; ubiquinol

Products:
superoxide; ubiquinone; H+

Name of this enzyme: superoxide oxidase
EC 1.10.3.17
Class: Oxidoreductases > Acting on diphenols and related substances as donors > With oxygen as acceptor
Systematic name: ubiquinol:oxygen oxidoreductase (superoxide-forming)
Also called: SOO; CybB; cytochrome b561; superoxide:ubiquinone oxidoreductase

Comment:
This membrane-bound, di-heme containing enzyme, identified in the bacterium Escherichia coli, is responsible for the detoxification of superoxide in the periplasm. In vivo the reaction proceeds in the opposite direction of that shown and produces oxygen. Superoxide production was only observed when the enzyme was incubated in vitro with an excess of ubiquinol.

Orthologs:
superoxide oxidase (cybB, K12262): E. coli cybB

History:
EC 1.10.3.17 created 2019

References:
Murakami H et al. Cloning of cybB, the gene for cytochrome b561 of Escherichia coli K12. Mol Gen Genet 198:1-6 (1984) PMID:6097799
Murakami H et al. Purification and properties of a diheme cytochrome b561 of the Escherichia coli respiratory chain. J Biol Chem 261:548-51 (1986) PMID:3510204
Lundgren CAK et al. Scavenging of superoxide by a membrane-bound superoxide oxidase. Nat Chem Biol 14:788-793 (2018) PMID:29915379
